# Targets of MAC1

Organism: Saccharomyces cerevisiae S288C
Source: Saccharomyces Genome Database

Targets (60):
- SNR128 (snR128), ncRNA: chromatin immunoprecipitation-chip
- SNR190 (snR190), ncRNA: chromatin immunoprecipitation-chip
- YAR009C, truncated gag-pol fusion protein: microarray RNA expression level
- YRO2 (YBR054W), Yro2p: microarray RNA expression level
- PHO89 (YBR296C), Pho89p: microarray RNA expression level
- GLK1 (YCL040W), glucokinase: microarray RNA expression level
- HSP30 (YCR021C), Hsp30p: microarray RNA expression level
- GYP7 (YDL234C), GTPase-activating protein GYP7: microarray RNA expression level
- YDR034C-A, uncharacterized protein: microarray RNA expression level
- PST1 (YDR055W), Pst1p: microarray RNA expression level
- YDR098C-A, gag protein: microarray RNA expression level
- YDR098C-B, gag-pol fusion protein: microarray RNA expression level
- YDR261C-D, gag-pol fusion protein: microarray RNA expression level
- YDR365W-B, gag-pol fusion protein: microarray RNA expression level
- RGI1 (YER067W), Rgi1p: microarray RNA expression level
- YER138W-A, uncharacterized protein: microarray RNA expression level
- FTR1 (YER145C), high-affinity iron permease FTR1: chromatin immunoprecipitation-chip
- LSM5 (YER146W), RNA-binding protein LSM5: chromatin immunoprecipitation-chip
- SPI1 (YER150W), Spi1p: microarray RNA expression level
- GSY1 (YFR015C), glycogen (starch) synthase GSY1: microarray RNA expression level
- RPL1B (YGL135W), 60S ribosomal protein uL1 RPL1B: chromatin immunoprecipitation-chip
- MRM2 (YGL136C), 21S rRNA (uridine2791-2'-O) methyltransferase: chromatin immunoprecipitation-chip
- LSB1 (YGR136W), Lsb1p: chromatin immunoprecipitation-chip
- TPO2 (YGR138C), spermine transporter: microarray RNA expression level
- YGR161C-D, gag-pol fusion protein: microarray RNA expression level
- SOL4 (YGR248W), 6-phosphogluconolactonase SOL4: microarray RNA expression level
- YHL050C, uncharacterized protein: microarray RNA expression level
- YHR214C-C, gag protein: microarray RNA expression level
- BAR1 (YIL015W), aspartyl protease BAR1: microarray RNA expression level
- HIS5 (YIL116W), histidinol-phosphate transaminase: chromatin immunoprecipitation-chip
- PRM5 (YIL117C), pheromone-regulated protein PRM5: chromatin immunoprecipitation-chip
- YJL047C-A, uncharacterized protein: chromatin immunoprecipitation-chip
- UBX6 (YJL048C), Ubx6p: chromatin immunoprecipitation-chip
- RPA34 (YJL148W), DNA-directed RNA polymerase I subunit RPA34: chromatin immunoprecipitation-chip
- UTR1 (YJR049C), NADH/NAD(+) kinase: chromatin immunoprecipitation-chip
- ISY1 (YJR050W), Isy1p: chromatin immunoprecipitation-chip
- HSP104 (YLL026W), chaperone ATPase HSP104: microarray RNA expression level
- YLR035C-A, gag-pol fusion protein: microarray RNA expression level
- YLR157C-B, gag-pol fusion protein: microarray RNA expression level
- TFS1 (YLR178C), Tfs1p: microarray RNA expression level
- YLR227W-A, gag protein: microarray RNA expression level
- YLR227W-B, gag-pol fusion protein: microarray RNA expression level
- TSL1 (YML100W), trehalose 6-phosphate synthase/phosphatase complex subunit: microarray RNA expression level
- UBC7 (YMR022W), E2 ubiquitin-conjugating protein UBC7: microarray RNA expression level
- YMR045C, gag-pol fusion protein: microarray RNA expression level
- YMR046W-A: microarray RNA expression level
- YMR050C, gag-pol fusion protein: microarray RNA expression level
- YNL054W-B, gag-pol fusion protein: microarray RNA expression level
- YGP1 (YNL160W), Ygp1p: microarray RNA expression level
- NOG2 (YNR053C), putative GTPase NOG2: microarray RNA expression level
- YOL103W-B, gag-pol fusion protein: microarray RNA expression level
- TPO4 (YOR273C), Tpo4p: microarray RNA expression level
- CIP1 (YPL014W), Cip1p: microarray RNA expression level
- CUP9 (YPL177C), Cup9p: chromatin immunoprecipitation-chip
- YPL257W-B, gag-pol fusion protein: microarray RNA expression level
- YRF1-7 (YPL283C), Y' element ATP-dependent helicase protein 1 copy 7: microarray RNA expression level
- CTR1 (YPR124W), high-affinity Cu transporter CTR1: chromatin immunoprecipitation-chip
- YLH47 (YPR125W), Ylh47p: chromatin immunoprecipitation-chip
- YPR158C-D, gag-pol fusion protein: microarray RNA expression level
- YPR158W-B, gag-pol fusion protein: microarray RNA expression level

Regulator gene: YMR021C, Mac1p
